Organism: Lactococcus lactis subsp. cremoris (strain SK11)

Member: Glucose-6-phosphate isomerase, gene pgi (LACR_2470), UniProt Q02VW5, EC 5.3.1.9
  alpha-D-glucose 6-phosphate = beta-D-fructose 6-phosphate [RHEA:11816]
  Location: Cytoplasm
  Function: Catalyzes the reversible isomerization of glucose-6-phosphate to fructose-6-phosphate.
  Evidence for the pathway: by sequence model
Member: Triosephosphate isomerase, gene tpiA (LACR_1244), UniProt Q02Z48, EC 5.3.1.1
  D-glyceraldehyde 3-phosphate = dihydroxyacetone phosphate [RHEA:18585]
  Location: Cytoplasm
  Function: Involved in the gluconeogenesis. Catalyzes stereospecifically the conversion of dihydroxyacetone phosphate (DHAP) to D-glyceraldehyde-3-phosphate (G3P).
  Evidence for the pathway: by sequence model

Pathway: gluconeogenesis (carbohydrate biosynthesis) in Lactococcus lactis subsp. cremoris (strain SK11).
